VCL (Homo sapiens): relations recorded in Comparative Toxicogenomics Database
Gene-to-gene relations here were derived automatically, often by joining two papers through a shared chemical. They need not mean that one gene acts on the other.

VCL has its expression controlled by ESR2 [PMID 20884965]; FGF2 [PMID 37664457]; INS [PMID 28628672]; PPARA [PMID 19710929]; TP53 [PMID 19946333].
VCL has its state changed by FLOT1 [PMID 22669515, 25895662]; FLOT2 [PMID 22669515, 25895662].
VCL is affected by (-)-epigallocatechin 3-gallate [PMID 31195006]; 1-chloro-2,4-dinitrobenzene; 17beta-estradiol [PMID 22574217, 31614463]; 17beta-hydroxy-17-methylestra-4,9,11-trien-3-one [PMID 17152098]; 17beta-hydroxy-5alpha-androstan-3-one [PMID 29581250]; 2-methylcholine [PMID 21179406]; 3-isobutyl-1-methyl-7H-xanthine [PMID 28628672]; Arsenic [PMID 19818359]; Bisphenol B [PMID 34186270]; CGP 52608 [PMID 28238834]; Copper [PMID 24690739]; FR900359 [PMID 37730182]; N(alpha)-methyl-L-tryptophan [PMID 31054353]; Resveratrol [PMID 22234583]; S-(1,2-dichlorovinyl)-L-cysteine [PMID 35811015]; acetylsalicylic acid [PMID 11906190]; acrolein [PMID 32699268]; all-trans-retinoic acid [PMID 16236135, 33167477]; alpha-pinene [PMID 32699268]; atrazine [PMID 18585445]; benzo[a]pyrene [PMID 21715664, 22228805, 32234424]; benzo[a]pyrene diol epoxide I [PMID 19150397]; bis(2-ethylhexyl) phthalate [PMID 34801851]; bisphenol A [PMID 33024228, 34186270, 35999755]; bisphenol F [PMID 28628672].
VCL is affected by caffeine [PMID 31195006]; carbamazepine [PMID 24752500]; cisplatin [PMID 27392435]; clozapine [PMID 34122009]; cobalt dichloride [PMID 19320972]; copper(II) sulfate [PMID 19549813]; coumarin [PMID 35688186]; crocidolite asbestos [PMID 29279043, 29523930]; cyclosporin A [PMID 22147139, 25562108]; dexamethasone [PMID 28628672, 28975700]; diclofenac [PMID 24752500]; dioxygen [PMID 17914565]; disulfiram [PMID 24690739]; doxorubicin [PMID 29803840]; entinostat [PMID 27188386]; genistein [PMID 20884965]; glycerol 2-phosphate [PMID 28975700]; hydrogen peroxide [PMID 21179406]; hydroxychloroquine [PMID 28975700]; indometacin [PMID 28628672]; ivermectin [PMID 32959892]; leflunomide [PMID 28988120]; lipopolysaccharide [PMID 35811015]; methotrexate [PMID 21678067]; microcystin RR [PMID 19111056].
VCL is affected by mono(2-ethylhexyl) phthalate [PMID 22321834]; ozone [PMID 23033980, 32699268]; paracetamol [PMID 22230336]; pirinixic acid [PMID 19710929]; ribonucleotide; silicon dioxide [PMID 25895662]; sodium arsenite [PMID 25237887]; sunitinib [PMID 31533062]; tamoxifen [PMID 33024228]; trichostatin A [PMID 28542535]; volatile organic compound [PMID 32699268].
VCL is in a complex with RORA; SORBS3.